OptFlux repository model iLB1027: genome-scale metabolic model of an organism that the file does not name

The model has 2156 reactions, 1704 metabolites and 1025 genes. Metabolites by compartment: cytoplasm 707, mitochondrion 443, chloroplast 383, peroxisome 132, extracellular space 30, thylakoid lumen 9.
The model file names no subsystems; reactions are grouped by the subsystem or pathway that their identifiers have in BiGG, VMH, KEGG or MetaCyc, so a group may be only a fragment of its pathway.

Subsystems (reactions, genes):
- Reactions with no subsystem: 403, 300
- Phosphoglycerolipid metabolism: 154, 23
- Fatty acid degradation, peroxisome: 145, 13
- Triacylglycerol biosynthesis: 112, 6
- Fatty acid biosynthesis: 91, 25
- Transport: 90, 37
- Fatty acid degradation, mitochondria: 86, 12
- Triacylglycerol degradation: 78, 12
- Transport, chloroplast: 64, 17
- Transport, extracellular: 57, 29
- Galactoglycerolipid metabolism: 54, 14
- Transport, mitochondria: 39, 10
- Exchange and demand reactions: 35, 0
- Fatty acid biosynthesis, mitochondria: 32, 7
- Fatty acid biosynthesis: Long chain omega-3 synthesis: 32, 15
- N-Glycan biosynthesis: 27, 21
- Cofactor and Prosthetic Group Biosynthesis: 25, 27
- Carotenoid biosynthesis: 21, 18
- Cell Envelope Biosynthesis: 19, 7
- Biosynthesis of steroids: Ubiquinone/Terpenoid-quinone biosynthesis: 19, 17
- Porphyrin and chlorophyll metabolism: 18, 22
- Transport, fatty acids: 18, 1
- Cofactor biosynthesis: Thiamine (B1): 14, 11
- Glycolysis / Gluconeogenesis: 13, 23
- Nucleotide Salvage Pathway: 13, 6
- Amino acid metabolism: Cysteine and Methionine metabolism: 12, 10
- Oxidative Phosphorylation: 11, 44
- Transport, cytosol: 11, 1
- Amino acid metabolism: Alanine, Aspartate and Glutamate metabolism: 11, 9
- Arginine and proline metabolism: 11, 12
- Inositol phosphate metabolism: 11, 13
- Purine metabolism: 11, 15
- Alternate Carbon Metabolism: 10, 11
- Amino acid metabolism: Aminoacyl-tRNA biosynthesis: 10, 9
- Cofactor biosynthesis: Riboflavin biosynthesis: 10, 9
- Ascorbate metabolism: 10, 9
- Photosynthesis: 10, 60
- Pentose phosphate pathway: 9, 13
- Glycolysis/Gluconeogenesis/Entner-Doudoroff pathway: 9, 12
- Folate Metabolism: 9, 9
- Intracellular demand: 9, 0
- Sphingolipid metabolism: 9, 9
- Pyrimidine metabolism: 8, 2
- Purine and Pyrimidine Biosynthesis: 8, 9
- Metabolism of other amino acids: Selenoamino acid metabolism: 8, 8
- Cofactor biosynthesis: Biotin biosynthesis: 8, 8
- Transport, Mitochondrial: 8, 0
- Biosynthesis of steroids: Terpenoid backbone synthesis: 7, 5
- Biosynthesis of steroids: 7, 5
- Amino acid metabolism: Proline and Arginine metabolism: 7, 8
- Cardiolipin biosynthesis: 7, 8
- Amino acid metabolism: Glycine, Serine and Threonine metabolism: 6, 8
- Sulfur metabolism: 6, 6
- Nitrogen metabolism: 6, 7
- Tyrosine, Tryptophan, and Phenylalanine Metabolism: 6, 7
- Fatty acid oxidation: 6, 7
- Threonine and Lysine Metabolism: 6, 6
- Membrane Lipid Metabolism: 6, 2
- Amino acid metabolism: Lysine biosynthesis: 5, 5
- Nucleotide sugar metabolism: 5, 6
- Sulfolipid metabolism: 5, 2
- Aldehyde degradation: 5, 4
- Amino acid metabolism: Valine, Leucine and Isoleucine biosynthesis: 5, 5
- Cofactor biosynthesis: Carnitine biosynthesis: 5, 4
- Anaplerotic Reactions: 5, 5
- Biosynthesis of steroids: Steroid synthesis: 5, 7
- Tyrosine metabolism: 4, 4
- Selenoamino acid metabolism: 4, 4
- Glutathione metabolism: 4, 3
- Fructose and mannose metabolism: 4, 3
- Transport of unknown mechanism: 4, 8
- Vitamin B6 metabolism: 4, 5
- Transport, peroxisome: 4, 2
- Cofactor biosynthesis: Regeneration: 4, 5
- Phenylalanine, tyrosine and tryptophan biosynthesis: 4, 5
- Pyruvate metabolism: 4, 4
- Cofactor biosynthesis: Nicotinate and Nicotinamide metabolism: 4, 4
- Transport, triacylglycerol: 4, 0
- Glycerophospholipid metabolism: 4, 3
- Cysteine Metabolism: 3, 4
- Glyoxylate cycle; TCA cycle; Dicarboxylate metabolism: 3, 3
- Sulfolipid Biosynthesis: 3, 2
- Sterol Biosynthesis: 3, 3
- Folate biosynthesis: 3, 3
- TCA cycle: 3, 2
- Galactose metabolism: 3, 3
- Cofactor biosynthesis: Folate biosynthesis: 3, 3
- Nucleotide metabolism: Purine metabolism: 3, 3
- Biotin metabolism: 3, 1
- Citric Acid Cycle: 3, 4
- Amino acid metabolism: Lysine degradation: 3, 2
- Amino acid metabolism: Phenylalanine, Tyrosine, Tryptophan biosynthesis: 3, 3
- Alternate Carbon and Nitrogen source, Nucleotide Metabolism: 3, 2
- Calvin-Benson cycle: 3, 6
- Alanine and Aspartate Metabolism: 3, 3
- Carbon fixation: 2, 2
- Purine metabolism (De novo): 2, 1
- Valine, leucine and isoleucine degradation: 2, 3
- Cofactor biosynthesis: Pantothenate and CoA biosynthesis: 2, 2
- Inorganic Ion Transport and Metabolism: 2, 1
- Histidine metabolism: 2, 2
- Betaine lipid biosynthesis: 2, 1
- Cholesterol metabolism: 2, 2
- Amino acid metabolism: Asparagine metabolism: 2, 4
- Biomass and maintenance functions: 2, 0
- Cofactor biosynthesis: Lipoate biosynthesis: 2, 6
- Aminosugars metabolism: 2, 2
- Transport, Inner Membrane: 2, 0
- Glycine, serine and threonine metabolism: 2, 3
- Fatty Acid Metabolism: 2, 3
- Butanoate metabolism: 2, 3
- Phylloquinone biosynthesis: 2, 2
- Glycine and Serine Metabolism: 1, 1
- Cysteine metabolism;Sulfur metabolism: 1, 1
- Amino acid metabolism: Phenylalanine metabolism: 1, 1
- Arginine and proline metabolism;Urea cycle and metabolism of amino groups: 1, 1
- Transport, Glycosomal: 1, 1
- Sterol Metabolism: 1, 1
- Terpenoid backbone biosynthesis: 1, 1
- Pentose interconversions: 1, 1
- Lysine metabolism: 1, 3
- Methionine Metabolism: 1, 1
- FUM transport: 1, 1
- Glycoprotein Metabolism: 1, 1
- UREA CYCLE: 1, 1
- Amino acid metabolism: Homocysteine biosynthesis: 1, 1
- Glycine, serine and threonine metabolism;Lysine biosynthesis: 1, 1
- Amino sugar metabolism: 1, 1
- NAD Metabolism: 1, 1
- Nucleotide interconversion: 1, 1
- NO3 transport: 1, 1
- Modeling: Biomass: 1, 0
- Modeling: ATP maintenance: 1, 0
- Amino acid metabolism: Homoserine biosynthesis: 1, 2
- Lysine degradation: 1, 1
- Fatty acid activation: 1, 2
- Fatty Acid Degradation: 1, 2
- COA SYNTHESIS: 1, 2
- Transport, Peroxisomal: 1, 1
- Other Amino Acid Metabolism: 1, 2
- Amino acid metabolism: Histidine metabolism: 1, 0
- Starch and sucrose metabolism: 1, 2
- Metabolism of other amino acids: Glutathione metabolism: 1, 1
- Vitamin C metabolism: 1, 4
- Pantothenate and CoA biosynthesis: 1, 1
- Propanoate metabolism: 1, 2
- Valine, leucine, and isoleucine metabolism: 1, 1
- Valine, leucine and isoleucine biosynthesis: 1, 2
- Plastoquinol biosynthesis: 1, 1
- Nucleotides: 1, 1
- beta-Alanine metabolism: 1, 1
- ROS Detoxification: 1, 2

Biomass reaction Biomass component: Carbohydrates: 0.4968 UDP-beta-L-rhamnose + 0.2126 UDP-L-arabinose + 0.1256 GDP-mannose-2-sulfate + 0.9697 UDP-alpha-D-galactose + 0.5039 UDP-D-xylose + 0.3533 UDP-glucuronate + 1.8039 UDP-glucose + 0.2729 GDP-L-fucose + 1.548 GDP-mannose => 6.2866 H+ + 4.3401 UDP + 1.9465 GDP + biomass: carbohydrates

Biomass reaction Biomass component: Membrane lipids: 0.0747047 Phosphatidylglycerol(20:5(5Z,8Z,11Z,14Z,17Z)/16:1(3E)) [chloroplast] + 0.0151379 1,2-Diacyl-sn-glycerol(16:0/16:0) [chloroplast] + 0.094625 1,2-Diacyl-3-O-galactosyl-sn-glycerol(20:5(5Z,8Z,11Z,14Z,17Z)/16:4(6Z,9Z,12Z,15Z)) [chloroplast] + 0.208732 1,2-Diacyl-3-O-galactosyl-sn-glycerol(16:1(9Z)/16:3(6Z,9Z,12Z)) [chloroplast] + 0.0299905 Sulfoquinovosyl diacylglycerol(16:0/16:0) [chloroplast] + 0.169768 Sulfoquinovosyl diacylglycerol(14:0/16:0) [chloroplast] + 0.0624803 Diacylglyceryl-N,N,N-trimethyl-beta-alanine (20:5(5Z,8Z,11Z,14Z,17Z)/20:5(5Z,8Z,11Z,14Z,17Z)) [cytoplasm] + 0.10854 1,2-Diacyl-3-O-galactosyl-sn-glycerol(16:1(9Z)/16:2(9Z,12Z)) [chloroplast] + 0.00429009 Phosphatidylcholine(18:2(9Z,12Z)/18:2(9Z,12Z)) [cytoplasm] + 0.0298819 Phosphatidylethanolamine(20:5(5Z,8Z,11Z,14Z,17Z)/20:5(5Z,8Z,11Z,14Z,17Z)) [cytoplasm] + 0.0122244 2-O-acyl-sulfoquinovosyl diacylglycerol(20:5(5Z,8Z,11Z,14Z,17Z)/16:0/2-O-20:5(5Z,8Z,11Z,14Z,17Z)) [chloroplast] + 0.0528787 Sulfoquinovosyl diacylglycerol(16:1(9Z)/24:0) [cytoplasm] + 0.0809344 1,2-Diacyl-3-O-galactosyl-sn-glycerol(16:1(9Z)/16:1(9Z)) [chloroplast] + 0.0803877 Phosphatidylcholine(20:5(5Z,8Z,11Z,14Z,17Z)/20:5(5Z,8Z,11Z,14Z,17Z)) [cytoplasm] + 0.0747047 Digalactosyl-diacylglycerol(20:5(5Z,8Z,11Z,14Z,17Z)/16:1(9Z)) [chloroplast] + 0.0117436 1,2-Diacyl-sn-glycerol(22:6(4Z,7Z,10Z,13Z,16Z,19Z)/22:6(4Z,7Z,10Z,13Z,16Z,19Z)) [cytoplasm] + 0.0165831 1,2-Diacyl-sn-glycerol(18:2(9Z,12Z)/18:2(9Z,12Z)) [cytoplasm] + 0.131287 Phosphatidylcholine(16:1(9Z)/16:1(9Z)) [cytoplasm] + 0.0366732 phosphatidylinositol(16:1(9Z)/16:0) [cytoplasm] => Biomass: membrane lipids [cytoplasm]